Transcriptional activator GLI3 (GLI3, UniProt P10071)

Organism: Homo sapiens

Reactions it takes part in:
Smoothened homolog (SMO) + Glycogen synthase kinase-3 beta (GSK3B) + PKA complex => Zinc finger protein GLI1 + Zinc finger protein GLI2 + Transcriptional activator GLI3

Function:
Has a dual function as a transcriptional activator and a repressor of the sonic hedgehog (Shh) pathway, and plays a role in limb development. The full-length GLI3 form (GLI3FL) after phosphorylation and nuclear translocation, acts as an activator (GLI3A) while GLI3R, its C-terminally truncated form, acts as a repressor. A proper balance between the GLI3 activator and the repressor GLI3R, rather than the repressor gradient itself or the activator/repressor ratio gradient, specifies limb digit number and identity. In concert with TRPS1, plays a role in regulating the size of the zone of distal chondrocytes, in restricting the zone of PTHLH expression in distal cells and in activating chondrocyte proliferation. Binds to the minimal GLI-consensus sequence 5'-GGGTGGTC-3'.